SynGO synapse annotation of Ptk2b
GO-CAM causal activity model. Organism: Rattus norvegicus.
Rationale: Fig.2: "Stimulation of Pyk2 binding to PSD-95 and Pyk2 autophosphorylation in intact neurons" Fig.3: "Ca2+/calmodulin stimulates PSD-95 binding to Pyk2" Fig.4: "Stimulation-induced synaptic clustering of Pyk2 in hippocampal neurons" Fig.5: "NMDA-induced Pyk2-GFP clustering occurs postsynaptically and independently of Pyk2 kinase activity" Fig.6: "Overexpression of the PSD-95 SH3 domain inhibits NMDA-induced Pyk2 clustering and Pyk2 autophosphorylation" [Fig.7: "Interfering with the PSD-95-Pyk2 interaction prevents induction of LTP"]. Experimental description: - "Primary hippocampal cultures were prepared as described previously (Lim et al., 2003; Chen et al., 2008). Briefly, hippocampi from embryonic day 18 Harlan Sprague Dawley rats ..." - Species of the overexpressed Ptk2B, FAK2, Pyk2 is rat (derived from blast analysis of primer sequences CATCATGGATCC-CGCTTTACGGAGCTTGTGTGCAGTCTC and GAGGAATTC-TCACCTGTCCAAGTTGGCTGTAGGCTGGAT)
Gene products: Ptk2b

Annotated activities:
1. activity of Ptk2b [cell-based assay, confocal microscopy, direct assay, immunodetection assay, over expression analysis: PMID 20071509]
   occurs in: postsynaptic density, intracellular component (part of Schaffer collateral - CA1 synapse) [PMID 20071509]